Organism: Homo sapiens
Category: Drug Action

Compounds and other labels in the diagram
Hydrocodone

Pathway: Hydrocodone Drug Metabolism Action Pathway (SMP0143386)